One subsystem of Ankrah2021 - Genome scale metabolic model of Drosophila gut microbe Acetobacter fabarum (BioModels MODEL2002040002), a genome-scale metabolic model of Acetobacter fabarum: 33 reactions and 21 genes.

reaction | equation | compartment | EC | gene rule | PMID
Precorrin-2 C20-methyltransferase | S-Adenosyl-L-methionine + dihydrosirohydrochlorin -> S-Adenosyl-L-homocysteine + H+ + Precorrin 3 A | cytoplasm | 2.1.1.130 | HK20_04180 | -
PRE3A | H+ + 0.5 O2 + Precorrin 3 A -> Precorrin 3B | cytoplasm | 1.14.13.83 | fig|1670660.4.peg.2977 | -
Precorrin-3B C17-methyltransferase | S-Adenosyl-L-methionine + Precorrin 3B -> S-Adenosyl-L-homocysteine + 3 H+ + Precorrin 4 | cytoplasm | 2.1.1.131 | HK20_04185 or HK20_04200 | -
Precorrin-4 C11-methyltransferase | S-Adenosyl-L-methionine + Precorrin 4 -> S-Adenosyl-L-homocysteine + H+ + Precorrin 5 | cytoplasm | 2.1.1.133 | HK20_04205 | -
Precorrin 5 <=> Precorrin 6X | S-Adenosyl-L-methionine + H2O + Precorrin 5 -> Acetate + S-Adenosyl-L-homocysteine + H+ + Precorrin 6A | cytoplasm | 2.1.1.152 | - | -
Precorrin-6A reductase | H+ + NADPH + Precorrin 6A -> NADP+ + Precorrin 6B | cytoplasm | 1.3.1.54 | HK20_04190 | -
Precorrin-6Y C5,15-methyltransferase (decarboxylating) | 2 S-Adenosyl-L-methionine + Precorrin 6B -> 2 S-Adenosyl-L-homocysteine + CO2 + 2 H+ + Precorrin 8 | cytoplasm | 2.1.1.132 | HK20_04195 | -
Precorrin-8X methylmutase | H+ + Precorrin 8 -> Hydrogenobyrinate | cytoplasm | 5.4.99.61 | HK20_04175 | -
Hydrogenobyrinate  <=> Hydrogenobyrinate a,c diamide | 2 ATP + 2 L-Glutamine + H2O + Hydrogenobyrinate -> 2 ADP + 2 L-Glutamate + 2 H+ + Hydrogenobyrinate a,c diamide + Diphosphate | cytoplasm | 6.3.5.9 | HK20_02645 | -
Cobaltochelatase | ATP + Co2+ + H2O + Hydrogenobyrinate a,c diamide -> ADP + Cob(II)yrinate a,c diamide + 2 H+ + Phosphate | cytoplasm | 6.6.1.2 | HK20_00995 and HK20_00990 | -
Cob(II)yrinic acid a,c-diamide reductase | 2 Cob(II)yrinate a,c diamide + Reduced FMN -> 2 Cob(I)yrinate a,c diamide + FMN + 2 H+ | cytoplasm | 1.16.8.1 | HK20_02625 | -
Cob(I)yrinic acid a,c-diamide adenosyltransferase | ATP + Cob(I)yrinate a,c diamide + H+ -> Adenosyl cobyrinate diamide + Inorganic triphosphate | cytoplasm | 2.5.1.17 | HK20_02635 | -
Adenosylcobyric acid synthase (glutamine-hydrolysing) | Adenosyl cobyrinate diamide + 4 ATP + 4 L-Glutamine + 4 H2O -> Adenosyl-cobyric acid + 4 ADP + 4 L-Glutamate + 4 H+ + 4 Phosphate | cytoplasm | 6.3.5.10 | HK20_02630 | -
Adenosylcobinamide-phosphate synthase | Adenosyl-cobyric acid + 1-Aminopropan-2-ol + ATP -> Adenosyl cobinamide + ADP + H+ + Phosphate | cytoplasm | 6.3.1.10 | HK20_02620 | -
Cobinamide adenyltransferase | ATP + Cobinamide + H+ <-> Adenosyl cobinamide + Inorganic triphosphate | cytoplasm | 2.5.1.17 | HK20_02635 | -
Adenosyl cobinamide kinase | Adenosyl cobinamide + ATP -> Adenosyl cobinamide phosphate + ADP + H+ | cytoplasm | 2.7.1.156 | HK20_02590 | -
Adenosyl cobinamide phosphate guanyltransferase | Adenosyl cobinamide phosphate + GTP + H+ -> Adenosine-GDP-cobinamide + Diphosphate | cytoplasm | 2.7.7.62 | HK20_02590 | -
Adenosylcobalamin 5'-phosphate synthase | Adenosine-GDP-cobinamide + N1-(alpha-D-ribosyl)-5,6-dimethylbenzimidazole -> Adenosylcobalamin + GMP + H+ | cytoplasm | 2.7.8.26 | HK20_02600 | -
Cob(I)alamin adenosyltransferase | ATP + Cob(I)alamin + H+ <-> Adenosylcobalamin + Inorganic triphosphate | cytoplasm | 2.5.1.17 | HK20_02635 | -
Adenosylcobinamide-phosphate synthase | Adenosyl-cobyric acid + D-1-Aminopropan-2-ol O-phosphate + ATP -> Adenosyl cobinamide phosphate + ADP + H+ + Phosphate | cytoplasm | 6.3.1.10 | HK20_02620 | -
Sirohydrochlorin cobaltochelatase | Co2+ + dihydrosirohydrochlorin -> Cobalt-precorrin-2 + 2 H+ | cytoplasm | 4.99.1.3 | - | -
Precorrin-2 C20-methyltransferase | S-Adenosyl-L-methionine + Cobalt-precorrin-2 -> S-Adenosyl-L-homocysteine + Cobalt-precorrin 3 + H+ | cytoplasm | 2.1.1.151 | HK20_04180 | -
Precorrin-3B C17-methyltransferase | S-Adenosyl-L-methionine + Cobalt-precorrin 3 -> S-Adenosyl-L-homocysteine + Cobalt-precorrin 4 | cytoplasm | 2.1.1.131 | HK20_04185 or HK20_04200 | -
Precorrin-4 C11-methyltransferase | S-Adenosyl-L-methionine + Cobalt-precorrin 4 -> S-Adenosyl-L-homocysteine + Cobalt-precorrin 5 + 2 H+ | cytoplasm | 2.1.1.271 | HK20_04205 | -
Precorrin-5 C1-methyltransferase | S-Adenosyl-L-methionine + Cobalt-precorrin 5 + H2O -> Acetaldehyde + S-Adenosyl-L-homocysteine + Cobalt-precorrin 6 + H+ | cytoplasm | 3.7.1.12, 2.1.1.195 | HK20_04200 | -
Precorrin-6A reductase | Cobalt-precorrin 6 + H+ + NADPH -> Cobalt-dihydro-precorrin 6 + NADP+ | cytoplasm | 1.3.1.106 | HK20_04190 | -
Precorrin-6Y C5,15-methyltransferase (decarboxylating) | S-Adenosyl-L-methionine + Cobalt-dihydro-precorrin 6 -> S-Adenosyl-L-homocysteine + CO2 + Cobalt-precorrin-7 + H+ | cytoplasm | 2.1.1.196 | HK20_04195 | -
CPC7MT | S-Adenosyl-L-methionine + Cobalt-precorrin-7 -> S-Adenosyl-L-homocysteine + Cobalt-precorrin 8 | cytoplasm | 2.1.1.289 | HK20_04195 | -
Precorrin-8X methylmutase | Cobalt-precorrin 8 -> Cobyrinate | cytoplasm | 5.4.99.60 | HK20_04175 | -
Cob(II)yrinate a,c-diamide synthase (glutamine-hydrolysing) | 2 ATP + Cobyrinate + 2 L-Glutamine + 2 H2O -> 2 ADP + Cob(II)yrinate a,c diamide + 2 L-Glutamate + 2 H+ + 2 Phosphate | cytoplasm | 6.3.5.11 | HK20_02645 | -
THRPD | H+ + L-Threonine O-3-phosphate -> D-1-Aminopropan-2-ol O-phosphate + CO2 | cytoplasm | 4.1.1.81 | HK20_02615 | -
Nicotinate-nucleotide dimethylbenzimidazole phosphoribosyltransferase | 5,6-Dimethylbenzimidazole + Nicotinate D-ribonucleotide -> N1-(5-Phospho-alpha-D-ribosyl)-5,6-dimethylbenzimidazole + H+ + Nicotinate | cytoplasm | 2.4.2.21 | HK20_02595 | -
Alpha-ribazole 5-phosphate phosphatase | N1-(5-Phospho-alpha-D-ribosyl)-5,6-dimethylbenzimidazole + H2O -> Phosphate + N1-(alpha-D-ribosyl)-5,6-dimethylbenzimidazole | cytoplasm | 3.1.3.73 | HK20_07980 or HK20_02640 | -

Genes: HK20_04180, fig|1670660.4.peg.2977, HK20_04185, HK20_04200, HK20_04205, HK20_04190, HK20_04195, HK20_04175, HK20_02645, HK20_00995, HK20_00990, HK20_02625, HK20_02635, HK20_02630, HK20_02620, HK20_02615, HK20_02590, HK20_02595, HK20_07980, HK20_02640, HK20_02600

Subsystem: Vitamin B12 (cobalamin) biosynthesis